Reaction catalysed:
- molybdate(out) + ATP + H2O = molybdate(in) + ADP + phosphate + H(+)
Rhea reactions: molybdate(out) + ATP + H2O = molybdate(in) + ADP + phosphate + H(+) (RHEA:22020)

Swiss-Prot proteins (75 in 72 organisms):
- Agrobacterium fabrum (strain C58 / ATCC 33970) (Agrobacterium tumefaciens (strain C58)): modC (Q8UCD5)
- Albidiferax ferrireducens (strain ATCC BAA-621 / DSM 15236 / T118) (Rhodoferax ferrireducens): modC (Q21UI2)
- Alcanivorax borkumensis (strain ATCC 700651 / DSM 11573 / NCIMB 13689 / SK2): modC (Q0VQ44)
- Aliivibrio fischeri (strain ATCC 700601 / ES114) (Vibrio fischeri): modC (Q5E0T4)
- Aromatoleum aromaticum (strain DSM 19018 / LMG 30748 / EbN1) (Azoarcus sp. (strain EbN1)): modC (Q5P4W2)
- Azotobacter vinelandii: modC (P37732), modC (Q44538)
- Bordetella bronchiseptica (strain ATCC BAA-588 / NCTC 13252 / RB50) (Alcaligenes bronchisepticus): modC (Q7WP62)
- Bordetella parapertussis (strain 12822 / ATCC BAA-587 / NCTC 13253): modC (Q7W1F4)
- Bordetella pertussis (strain Tohama I / ATCC BAA-589 / NCTC 13251): modC (Q7VUJ5)
- Bradyrhizobium diazoefficiens (strain JCM 10833 / BCRC 13528 / IAM 13628 / NBRC 14792 / USDA 110): modC1 (Q89TQ9), modC2 (Q89EW7)
- Brucella abortus (strain 2308): modC (Q2YIN5)
- Brucella abortus biovar 1 (strain 9-941): modC (Q579Z3)
- Brucella melitensis biotype 1 (strain ATCC 23456 / CCUG 17765 / NCTC 10094 / 16M): modC (Q8YE15)
- Brucella suis biovar 1 (strain 1330): modC (Q8FXI7)
- Dechloromonas aromatica (strain RCB): modC (Q47CB7)
- Escherichia coli (strain K12): modC (P09833)
- Escherichia coli (strain UTI89 / UPEC): modC (Q1REG5)
- Escherichia coli O157:H7: modC (Q8X4V7)
- Escherichia coli O6:H1 (strain CFT073 / ATCC 700928 / UPEC): modC (Q8FJR4)
- Escherichia coli O6:K15:H31 (strain 536 / UPEC): modC (Q0TJT5)
- Granulibacter bethesdensis (strain ATCC BAA-1260 / CGDNIH1): modC (Q0BQ80)
- Haemophilus ducreyi (strain 35000HP / ATCC 700724): modC (Q7VKP7)
- Haemophilus influenzae (strain 86-028NP): modC (Q4QJQ0)
- Haemophilus influenzae (strain ATCC 51907 / DSM 11121 / KW20 / Rd): modC (P45321), molC (Q57399)
- Hahella chejuensis (strain KCTC 2396): modC (Q2SJB5)
- Mannheimia succiniciproducens (strain KCTC 0769BP / MBEL55E): modC (Q65SW3)
- Mesorhizobium japonicum (strain LMG 29417 / CECT 9101 / MAFF 303099) (Mesorhizobium loti (strain MAFF 303099)): modC (Q98KI3)
- Methylococcus capsulatus (strain ATCC 33009 / NCIMB 11132 / Bath): modC (Q608V9)
- Mycobacterium tuberculosis (strain ATCC 25618 / H37Rv): modC (P9WQL3)
- Mycobacterium tuberculosis (strain CDC 1551 / Oshkosh): modC (P9WQL2)
- Paramagnetospirillum magneticum (strain ATCC 700264 / AMB-1) (Magnetospirillum magneticum): modC (Q2W1R8)
- Pasteurella multocida (strain Pm70): modC (Q9CMS0)
- Pectobacterium atrosepticum (strain SCRI 1043 / ATCC BAA-672) (Erwinia carotovora subsp. atroseptica): modC (Q6D7D0)
- Photobacterium profundum (strain SS9): modC (Q6LHL2)
- Photorhabdus laumondii subsp. laumondii (strain DSM 15139 / CIP 105565 / TT01) (Photorhabdus luminescens subsp. laumondii): modC (Q7N6R3)
- Pseudomonas aeruginosa (strain ATCC 15692 / DSM 22644 / CIP 104116 / JCM 14847 / LMG 12228 / 1C / PRS 101 / PAO1): modC (Q9I2N4)
- Pseudomonas fluorescens (strain ATCC BAA-477 / NRRL B-23932 / Pf-5): modC (Q4KB64)
- Pseudomonas fluorescens (strain Pf0-1): modC (Q3KC21)
- Pseudomonas putida (strain ATCC 47054 / DSM 6125 / CFBP 8728 / NCIMB 11950 / KT2440): modC (Q88G95)
- Pseudomonas savastanoi pv. phaseolicola (strain 1448A / Race 6) (Pseudomonas syringae pv. phaseolicola (strain 1448A / Race 6)): modC (Q48J29)
- Pseudomonas syringae pv. syringae (strain B728a): modC (Q4ZSS5)
- Pseudomonas syringae pv. tomato (strain ATCC BAA-871 / DC3000): modC (Q881C1)
- Rhizobium etli (strain ATCC 51251 / DSM 11541 / JCM 21823 / NBRC 15573 / CFN 42): modC (Q2K2X0)
- Rhizobium johnstonii (strain DSM 114642 / LMG 32736 / 3841) (Rhizobium leguminosarum bv. viciae): modC (Q1MA70)
- Rhizobium meliloti (strain 1021) (Ensifer meliloti) (Sinorhizobium meliloti): modC (Q92LU2)
- Rhodobacter capsulatus (Rhodopseudomonas capsulata): modC (Q08381)
- Rhodopseudomonas palustris (strain ATCC BAA-98 / CGA009): modC (Q6N0P7)
- Rhodopseudomonas palustris (strain BisB18): modC (Q21BF6)
- Rhodopseudomonas palustris (strain BisB5): modC (Q13CI6)
- Rhodopseudomonas palustris (strain HaA2): modC (Q2J1U0)
- Rhodospirillum rubrum (strain ATCC 11170 / ATH 1.1.1 / DSM 467 / LMG 4362 / NCIMB 8255 / S1): modC (Q2RWI9)
- Saccharophagus degradans (strain 2-40 / ATCC 43961 / DSM 17024): modC (Q21GS5)
- Salmonella choleraesuis (strain SC-B67): modC (Q57RH4)
- Salmonella paratyphi A (strain ATCC 9150 / SARB42): modC (Q5PG54)
- Salmonella typhi: modC (Q8Z8A4)
- Salmonella typhimurium (strain LT2 / SGSC1412 / ATCC 700720): modC (Q8ZQR6)
- Shewanella oneidensis (strain ATCC 700550 / JCM 31522 / CIP 106686 / LMG 19005 / NCIMB 14063 / MR-1): modC (Q8EAN3)
- Shewanella sp. (strain MR-4): modC (Q0HFA0)
- Shewanella sp. (strain MR-7): modC (Q0HYN8)
- Shigella boydii serotype 4 (strain Sb227): modC (Q324F4)
- Shigella dysenteriae serotype 1 (strain Sd197): modC (Q32IG0)
- Shigella flexneri: modC (P59738)
- Shigella sonnei (strain Ss046): modC (Q3Z445)
- Thiobacillus denitrificans (strain ATCC 25259 / T1): modC (Q3SJC6)
- Vibrio cholerae serotype O1 (strain ATCC 39315 / El Tor Inaba N16961): modC (Q9KLL9)
- Vibrio parahaemolyticus serotype O3:K6 (strain RIMD 2210633): modC (Q87HN4)
- Vibrio vulnificus (strain CMCP6): modC (Q8D740)
- Vibrio vulnificus (strain YJ016): modC (Q7ME63)
- Yersinia pestis: modC (Q8ZGX6)
- Yersinia pestis bv. Antiqua (strain Antiqua): modC (Q1C951)
- Yersinia pestis bv. Antiqua (strain Nepal516): modC (Q1CFP9)
- Yersinia pseudotuberculosis serotype I (strain IP32953): modC (Q66D71)

This is EC 7.3.2.5, ABC-type molybdate transporter.
Other names: molybdate ABC transporter; molybdate-transporting ATPase
Class: Translocases (EC 7.-.-.-) > Catalysing the translocation of inorganic anions and their chelates (EC 7.3.-.-) > Linked to the hydrolysis of a nucleoside triphosphate (EC 7.3.2.-)
Comments:
- An ATP-binding cassette (ABC) type transporter, characterized by the presence of two similar ATP-binding domains/proteins and two integral membrane domains/proteins.
- The enzyme, found in bacteria, interacts with an extracytoplasmic substrate binding protein and mediates the high-affinity import of molybdate and tungstate.
- Does not undergo phosphorylation during the transport process.
- Formerly EC 3.6.3.29.
